MNXR175171: xenobiotic-transporting ATPase

Reaction: H(+) (MNXM1) [side 1] + ADP (MNXM40333) [side 1] + albaflavenone (MNXM732082) [side 2] + phosphate (MNXM9) [side 1] = ATP (MNXM3) [side 1] + albaflavenone (MNXM732082) [side 1] + H2O (WATER) [side 1]
Mass and charge balanced. Transport between compartments.
Compounds:
- H(+) (MNXM1; mnx:PROTON), H, charge 1, SMILES [H+]
- ADP (MNXM40333; chebi:456216), C10H12N5O10P2, charge -3, SMILES NC1=NC=NC2=C1N=CN2[C@@H]1O[C@H](COP(=O)([O-])OP(=O)([O-])[O-])[C@@H](O)[C@H]1O
- albaflavenone (MNXM732082; chebi:51460), C15H22O, charge 0, SMILES CC1=C2C(=O)C[C@H](C)[C@]23CC[C@@H](C3)C1(C)C
- phosphate (MNXM9; chebi:43474), HO4P, charge -2, SMILES [H]OP(=O)([O-])[O-]
- ATP (MNXM3; chebi:30616), C10H12N5O13P3, charge -4, SMILES NC1=NC=NC2=C1N=CN2[C@@H]1O[C@H](COP(=O)([O-])OP(=O)([O-])OP(=O)([O-])[O-])[C@@H](O)[C@H]1O
- H2O (WATER; mnx:WATER), H2O, charge 0, SMILES [H]O[H]
EC numbers: 3.6.3.44 (Transferred entry: 7.6.2.2)

The same reaction in each source database:
- ModelSEED rxn18869 (xenobiotic-transporting ATPase; 3.6.3.44-RXN.ce.metaexp.CPD-9962_CPD-9962; ATP phosphohydrolase (steroid-exporting); ATP phosphohydrolase (xenobiotic-exporting); MDR protein; P-glycoprotein; PDR protein; multidrug-resistance protein; pleiotropic-drug-resistance protein; steroid-transporting ATPase): H2O [inside] + ATP [inside] + Albaflavenone [inside] = ADP [inside] + Phosphate [inside] + H+ [inside] + Albaflavenone [outside]
